GOLPH3L (Homo sapiens): relations recorded in Comparative Toxicogenomics Database
Gene-to-gene relations here were derived automatically, often by joining two papers through a shared chemical. They need not mean that one gene acts on the other.

GOLPH3L has its expression controlled by INS [PMID 28628672]; PPARA [PMID 19710929].
GOLPH3L is affected by 17beta-estradiol [PMID 31614463]; 2,2',4,4'-Tetrabromodiphenyl ether [PMID 19095052]; 3-isobutyl-1-methyl-7H-xanthine [PMID 28628672]; CGP 52608 [PMID 28238834]; N,N,N',N'-tetrakis(2-pyridylmethyl)ethylenediamine [PMID 12756304]; aflatoxin B1 [PMID 22100608]; benzo[a]pyrene [PMID 27901495, 32717239]; bisphenol F [PMID 28628672]; copper(II) sulfate [PMID 19549813]; cyclosporin A [PMID 20106945, 25562108, 27989131]; dexamethasone [PMID 28628672]; indometacin [PMID 28628672]; ketoconazole [PMID 36621641]; methyl methanesulfonate [PMID 23649840]; nickel atom [PMID 23195993]; perfluorononanoic acid [PMID 25812627]; perfluorooctane-1-sulfonic acid [PMID 25812627]; perfluorooctanoic acid [PMID 25812627]; pirinixic acid [PMID 19710929]; silicon dioxide [PMID 25895662]; sunitinib [PMID 31533062]; tunicamycin [PMID 17127020, 22378314]; urethane [PMID 28818685]; valproic acid [PMID 23179753, 25979313, 29154799].
GOLPH3L is in a complex with RORA.